Schematic diagram of an IL-33 signaling pathway
IL-33 Acts to Express Schaffer Collateral/CA1 LTP and Regulate Learning and Memory by Targeting MyD88. Tomoyuki Nishizaki. Neural Plast. 2017;2017:2531453. PMC5632899, F1

A schematic diagram of an IL-33 signaling pathway.

Possible Homo sapiens genes, matched automatically to the figure's text: IL33, ST2, MYD88, TRAF6
